One subsystem of iSSON_1240, a genome-scale metabolic model of Shigella sonnei Ss046: 22 reactions and 23 genes.

1. 3-deoxy-D-arabino-heptulosonate 7-phosphate synthetase, EC 2.5.1.54
   D-Erythrose 4-phosphate + H2O + Phosphoenolpyruvate -> 2-Dehydro-3-deoxy-D-arabino-heptonate 7-phosphate + Phosphate  (cytosol)
   Genes: aroF or aroG or aroH

2. 3-dehydroquinate synthase, EC 4.2.3.4
   2-Dehydro-3-deoxy-D-arabino-heptonate 7-phosphate -> 3-Dehydroquinate + Phosphate  (cytosol)
   Genes: aroB

3. 3-dehydroquinate dehydratase, irreversible, EC 4.2.1.10
   3-Dehydroquinate -> 3-Dehydroshikimate + H2O  (cytosol)
   Genes: aroD

4. Shikimate dehydrogenase, EC 1.1.1.25, 1.1.1.282
   3-Dehydroshikimate + H+ + Nicotinamide adenine dinucleotide phosphate - reduced <-> Nicotinamide adenine dinucleotide phosphate + Shikimate  (cytosol)
   Genes: ydiB or aroE

5. Shikimate kinase, EC 2.7.1.71
   ATP + Shikimate -> ADP + H+ + Shikimate 5-phosphate  (cytosol)
   Genes: aroK or aroL

6. 3-phosphoshikimate 1-carboxyvinyltransferase, EC 2.5.1.19
   Phosphoenolpyruvate + Shikimate 5-phosphate <-> 5-O-(1-Carboxyvinyl)-3-phosphoshikimate + Phosphate  (cytosol)
   Genes: aroA

7. Chorismate synthase, EC 4.2.3.5
   5-O-(1-Carboxyvinyl)-3-phosphoshikimate -> Chorismate + Phosphate  (cytosol)
   Genes: aroC

8. Anthranilate synthase, EC 4.1.3.27
   Chorismate + L-Glutamine -> Anthranilate + L-Glutamate + H+ + Pyruvate  (cytosol)
   Genes: trpD and trpE

9. Acetyl-CoA:anthranilate acetyltransferase
   Acetyl-CoA + Anthranilate -> N-Acetylanthranilate + Coenzyme A  (cytosol)
   Genes: SSON_1662

10. Anthranilate phosphoribosyltransferase, EC 2.4.2.18
   Anthranilate + 5-Phospho-alpha-D-ribose 1-diphosphate -> Diphosphate + N-(5-Phospho-D-ribosyl)anthranilate  (cytosol)
   Genes: trpD

11. Phosphoribosylanthranilate isomerase (irreversible), EC 5.3.1.24
   N-(5-Phospho-D-ribosyl)anthranilate -> 1-(2-Carboxyphenylamino)-1-deoxy-D-ribulose 5-phosphate  (cytosol)
   Genes: trpC

12. Indole-3-glycerol-phosphate synthase, EC 4.1.1.48
   1-(2-Carboxyphenylamino)-1-deoxy-D-ribulose 5-phosphate + H+ -> C'-(3-Indolyl)-glycerol 3-phosphate + CO2 + H2O  (cytosol)
   Genes: trpC

13. Tryptophan synthase (indoleglycerol phosphate), EC 4.2.1.20
   C'-(3-Indolyl)-glycerol 3-phosphate + L-Serine -> Glyceraldehyde 3-phosphate + H2O + L-Tryptophan  (cytosol)
   Genes: trpA and trpB

14. Tryptophan synthase (indoleglycerol phosphate), EC 4.1.2.8, 4.2.1.20
   C'-(3-Indolyl)-glycerol 3-phosphate -> Glyceraldehyde 3-phosphate + Indole  (cytosol)
   Genes: trpA and trpB

15. Tryptophan synthase (indole), EC 4.2.1.122, 4.2.1.20
   Indole + L-Serine -> H2O + L-Tryptophan  (cytosol)
   Genes: trpA and trpB

16. Phenylalanine transaminase, EC 2.6.1.57, 2.6.1.5, 2.6.1.9, 2.6.1.1
   2-Oxoglutarate + L-Phenylalanine <-> L-Glutamate + Phenylpyruvate  (cytosol)
   Genes: tyrB or aspC or ilvE

17. Tyrosine transaminase, EC 2.6.1.57, 2.6.1.5, 2.6.1.9, 2.6.1.1
   2-Oxoglutarate + L-Tyrosine <-> 3-(4-Hydroxyphenyl)pyruvate + L-Glutamate  (cytosol)
   Genes: tyrB or aspC

18. Chorismate mutase, EC 5.4.99.5
   Chorismate -> Prephenate  (cytosol)
   Genes: pheA or tyrA

19. Prephenate dehydrogenase, EC 1.3.1.12
   Nicotinamide adenine dinucleotide + Prephenate -> 3-(4-Hydroxyphenyl)pyruvate + CO2 + Nicotinamide adenine dinucleotide - reduced  (cytosol)
   Genes: tyrA

20. Prephenate dehydratase, EC 4.2.1.91, 4.2.1.51
   H+ + Prephenate -> CO2 + H2O + Phenylpyruvate  (cytosol)
   Genes: pheA

21. Quinate dehydrogenase, EC 1.1.1.24, 1.1.1.282
   Nicotinamide adenine dinucleotide + Quinate <-> 3-Dehydroquinate + 2 H+ + Nicotinamide adenine dinucleotide - reduced  (cytosol)
   Genes: ydiB

22. Phospho-L-tyrosine phosphatase (periplasmic)
   H2O + Phosphotyrosine -> Phosphate + L-Tyrosine  (periplasm)
   Genes: aphA

Genes: SSON_1662, trpD, trpE, pheA, tyrA, aroC, aroB, aroD, aroF, aroG, aroH, trpC, tyrB, aspC, ilvE, aroA, ydiB, aroE, aroK, aroL, trpA, trpB, aphA

Subsystem: Tyrosine, Tryptophan, and Phenylalanine Metabolism